Reaction: 2 Fe(II)-[cytochrome b5] (MNXM1090125) + an 11,12-saturated fatty acyl-CoA (MNXM147037) + O2 (MNXM735438) = 2 Fe(III)-[cytochrome b5] (MNXM1090126) + an (11E)-Delta(11)-fatty acyl-CoA (MNXM148882) + 2 H2O (WATER)
Not balanced or not checked.
Compounds:
- Fe(II)-[cytochrome b5] (MNXM1090125; rheaG:10438)
- an 11,12-saturated fatty acyl-CoA (MNXM147037; chebi:84948), C33H53N7O17P3S*, charge -4, SMILES [*]CCCCCCCCCCCC(=O)SCCNC(=O)CCNC(=O)[C@H](O)C(C)(C)COP(=O)([O-])OP(=O)([O-])OC[C@H]1O[C@@H](N2C=NC3=C2N=CN=C3N)[C@H](O)[C@@H]1OP(=O)([O-])[O-]
- O2 (MNXM735438; chebi:15379), O2, charge 0, SMILES O=O
- Fe(III)-[cytochrome b5] (MNXM1090126; rheaG:10439)
- an (11E)-Delta(11)-fatty acyl-CoA (MNXM148882; chebi:84949), C33H51N7O17P3S*, charge -4, SMILES [*]/C=C/CCCCCCCCCC(=O)SCCNC(=O)CCNC(=O)[C@H](O)C(C)(C)COP(=O)([O-])OP(=O)([O-])OC[C@H]1O[C@@H](N2C=NC3=C2N=CN=C3N)[C@H](O)[C@@H]1OP(=O)([O-])[O-]
- H2O (WATER; mnx:WATER), H2O, charge 0, SMILES [H]O[H]

The same reaction in each source database:
- Rhea: an 11,12-saturated fatty acyl-CoA + 2 Fe(II)-[cytochrome b5] + O2 + 2 H(+) = an (11E)-Delta(11)-fatty acyl-CoA + 2 Fe(III)-[cytochrome b5] + 2 H2O

Names: acyl-CoA 11-(E)-desaturase
EC numbers: 1.14.19.24 (acyl-CoA 11-(E)-desaturase)
Source identifiers: Rhea 46396
MetaNetX MNXR168866
